Pathway figure: Schematic comparison of proposed pathways for activation of IClswell by TNFA and thrombin
Paper: Activation of Swelling-activated Chloride Current by Tumor Necrosis Factor-α Requires ClC-3-dependent Endosomal Reactive Oxygen Production. James J. Matsuda, et al. J Biol Chem. 2010 Jul 23;285(30):22864-22873. PMC2906278, FIGURE 9

Caption: Schematic comparison of proposed pathways for activation of IClswell by TNF-α and thrombin. An activated TNF-α receptor is endocytosed into a Rab5-positive early endosome. This compartment also contains ClC-3 and Nox1 and is the site of TNF-α-mediated ROS production, as previously demonstrated (). These proteins, including whatever mediates IClswell, may become incorporated into the endosome by endocytosis from the plasma membrane (as shown) but could also come from a different source, such as a post-Golgi vesicle. ClC-3-dependent superoxide and subsequently hydrogen peroxide production within this compartment are required for activation of IClswell. This could occur by several mechanisms: 1) direct activation via diffusion of H2O2 from the endosome to the plasma membrane, 2) direct activation within the early endosome, or 3) indirect activation of IClswell via modification of an associated protein or signaling pathway which has the ability to activate IClswell (not pictured). The ability of S25N Rab11 to interfere with current activation by TNF-α favors the effect of H2O2 on IClswell taking place within endosomes. This mechanism is appealing because it compartmentalizes the H2O2 required for current activation. Thrombin also signals via Nox1 but does not cause endocytosis (), suggesting that ROS are produced at the plasma membrane. Thrombin-mediated IClswell activation is therefore sensitive to catalase but is not impaired in ClC-3 null cells; nor is it inhibited by S34N Rab5. The dependence of activation of IClswell by TNF-α, thrombin, hypotonicity, and ClC-3 overexpression on ClC-3, H2O2, and Rab5 are summarized in the inset table. Y, yes; N, no; P, partial.
